2-methoxy-4-amino-5-chlorobenzoic acid 2-(diethylamino)ethyl ester
organism not stated, Comparative Toxicogenomics Database, MeSH C072790

Interactions in context:
- 2-methoxy-4-amino-5-chlorobenzoic acid 2-(diethylamino)ethyl ester binds to and results in decreased activity of HTR4 protein (PMID 10490917)
